Data on one enzyme class from the literature (BRENDA)
Natural substrates and products in Arabidopsis thaliana: fraxetin + [reduced NADPH-hemoprotein reductase] + O2 -> sideretin (reduced form) + [oxidized NADPH-hemoprotein reductase] + H2O (the enzyme is involved in biosynthesis of iron(III)-chelating coumarins in higher plants) [Rajniak 2018]
Substrates and products in Arabidopsis thaliana: 8-methoxypsoralen + [reduced NADPH-hemoprotein reductase] + O2 -> 5-hydroxy-8-methoxypsoralen + [oxidized NADPH-hemoprotein reductase] + H2O [Kruse 2008, Rajniak 2018]; fraxetin + [reduced NADPH-hemoprotein reductase] + O2 -> sideretin (reduced form) + [oxidized NADPH-hemoprotein reductase] + H2O [Rajniak 2018]
Cofactors in Arabidopsis thaliana: cytochrome P-450 (a cytochrome P-450 (heme thiolate) enzyme) [Kruse 2008, Murgia 2011, Rajniak 2018]
Function in Arabidopsis thaliana: metabolism (the enzymse is involved in the early Fe deficiency response, possibly through an IDE1-like mediated pathway) [Murgia 2011]; metabolism (the enzyme is involved in biosynthesis of iron(III)-chelating coumarins in higher plants. Under iron-deficiency conditions, a branch of the phenylpropanoid pathway consisting of feruloyl-CoA 6'-hydroxylase 1, scopoletin 8-hydroxylase, and CYP82C4 is strongly induced, thus leading to the synthesis of scopoletin and its conversion into redox-active fraxetin and sideretin. In the rhizosphere, the redox-active coumarins act in concert with other components of the strategy I iron acquisition machinery by solubilizing and reducing iron from sparingly available sources) [Rajniak 2018]
Expression in Arabidopsis thaliana: up-regulated (up-regulated under Fe deficiency through a (transcription factor) FIT-dependent pathway. CYP82C4 strongly correlates with genes involved in metal uptake/transport. The CYP82C4 promoter contains several IDE1-like sequences (iron deficiency-responsive element) as well as an RY element. The CYP82C4 transcript accumulates in Fe-deficient Arabidopsis seedlings, with circadian fluctuations (being lowest at central daytimes) in a light-dependent way. Such accumulation is suppressed under Fe excess) [Murgia 2011]; up-regulated (expression is upregulated by iron deficiency. The iron-deficiency-dependent upregulation is mainly confined to roots) [Rajniak 2018]
Source tissue in Arabidopsis thaliana: root [Murgia 2011]; seedling [Murgia 2011]; root (expressed most strongly in the root epidermal layer under iron-deficient conditions) [Rajniak 2018]
Cloning in Arabidopsis thaliana: heterologous-pathway reconstitution in Nicotiana benthamiana [Rajniak 2018]
Application in Arabidopsis thaliana: synthesis (the therapeutic compound 8-methoxypsoralen is hydroxylated by plants overexpressing CYP82C2 or CYP82C4, forming 5-hydroxy-8-methoxypsoralen) [Kruse 2008]

Enzyme: EC 1.14.14.164: fraxetin 5-hydroxylase.
Synonyms: At4g31940, CYP82C4, fraxetin 5-monooxygenase
Protein in Arabidopsis thaliana: CYP82C4 (Q9SZ46) [Kruse 2008, Murgia 2011, Rajniak 2018]
Names used in Arabidopsis thaliana: CYP82C4 [Kruse 2008, Murgia 2011, Rajniak 2018]; At4g31940 [Rajniak 2018]

References:
[Kruse 2008] Kruse, T.; Ho, K.; Yoo, H.D.; Johnson, T.; Hippely, M.; Park, J.H.; Flavell, R.; Bobzin, S. In planta biocatalysis screen of P450s identifies 8-methoxypsoralen as a substrate for the CYP82C subfamily, yielding original chemical structures (2008), Chem. Biol., 15, 149-156 .
[Murgia 2011] Murgia, I.; Tarantino, D.; Soave, C.; Morandini, P. Arabidopsis CYP82C4 expression is dependent on Fe availability and circadian rhythm, and correlates with genes involved in the early Fe deficiency response (2011), J. Plant Physiol., 168, 894-902 .
[Rajniak 2018] Rajniak, J.; Giehl, R.; Chang, E.; Murgia, I.; Von Wiren, N.; Sattely, E. Biosynthesis of redox-active metabolites in response to iron deficiency in plants (2018), Nat. Chem. Biol., 14, 442-450 .